Pathway figure: Genetics of lymphatic anomalies
Paper: Genetics of lymphatic anomalies. Pascal Brouillard, et al. J Clin Invest. 2014 Mar 3;124(3):898-904. PMC3938256, Figure 1
Candidate Homo sapiens genes, from OCR of the figure and alias matching: VEGFC, HGF, CCBE1, ITGA9, KIF11, PTPN14, PTEN, MTOR, RAF1, IKBKG, GATA2, FOXC2, SOX18, PROX1, FLT4

Caption: Lymphatic anomaly-associated proteins are frequently associated with the VEGF-C/VEGFR-3 signaling pathway. Proteins mutated in lymphedema or other lymphatic disorders are shown in red. Arrows indicate direct or indirect interactions, red lines indicate inhibition, and dashed lines indicate transfer of protein. AKT includes AKT1; PIK3CA is part of PI3K; RAS includes HRAS and KRAS; RASA1 is one of the RASGAPs. LEC, lymphatic endothelial cell.
